M-phase inducer phosphatase (MIH1, UniProt P23748)

Organism: Saccharomyces cerevisiae S288C
EC: 3.1.3.48

Regulation
Mitogen-activated protein kinase SLT2/MPK1 inhibits (-) M-phase inducer phosphatase
M-phase inducer phosphatase activates (+) Dephosphorylated G2/mitotic-specific cyclin-1
M-phase inducer phosphatase activates (+) Dephosphorylated G2/mitotic-specific cyclin-2 CLB2
M-phase inducer phosphatase activates (+) Dephosphorylated cyclin-dependent kinase 1

Function
Protein tyrosine phosphatase involved in cell cycle control; regulates the phosphorylation state of Cdc28p; homolog of S. pombe cdc25. - Yeast Genome